Reactions and enzymes of one metabolic pathway
- isopentenyl-diphosphate DELTA-isomerase (EC 5.3.3.2) [Homo sapiens IDI1, IDI2; Mus musculus Idi1, Idi2; Saccharomyces cerevisiae S288C IDI1; Escherichia coli K-12 idi; Arabidopsis thaliana IPP1, IPP2; Bacillus subtilis subsp. subtilis str. 168 fni]: Isopentenyl diphosphate = dimethylallyl diphosphate
   note: natural substrates
   ids: KEGG R01123; MetaCyc IPPISOM-RXN; SABIO-RK 1382; BRENDA BR247
- 4-hydroxy-3-methylbut-2-en-1-yl diphosphate reductase (EC 1.17.7.4) [Escherichia coli K-12 ispH; Arabidopsis thaliana ISPH; Bacillus subtilis subsp. subtilis str. 168 ispH]: isopentenyl diphosphate + 2 oxidized ferredoxin [iron-sulfur] cluster + H2O = (E)-4-hydroxy-3-methylbut-2-en-1-yl diphosphate + 2 reduced ferredoxin [iron-sulfur] cluster + 2 H+
   note: natural substrates, generic, protein
   ids: KEGG R05884; MetaCyc ISPH2-RXN; BRENDA BR47611
- 1-deoxy-D-xylulose-5-phosphate reductoisomerase (EC 1.1.1.267) [Escherichia coli K-12 dxr; Arabidopsis thaliana DXR; Bacillus subtilis subsp. subtilis str. 168 dxr]: 2-C-Methyl-D-erythritol 4-phosphate + NADP+ <=> 1-Deoxy-D-xylulose 5-phosphate + NADPH + H+
   note: natural substrates
   ids: KEGG R05688; MetaCyc DXPREDISOM-RXN; SABIO-RK 5284; BRENDA BR29286
- 2-C-methyl-D-erythritol 4-phosphate cytidylyltransferase (EC 2.7.7.60) [Escherichia coli K-12 ispD; Arabidopsis thaliana ISPD; Bacillus subtilis subsp. subtilis str. 168 ispD]: CTP + 2-C-methyl-D-erythritol 4-phosphate = diphosphate + 4-(cytidine 5'-diphospho)-2-C-methyl-D-erythritol
   note: natural substrates
   ids: KEGG R05633; MetaCyc 2.7.7.60-RXN; SABIO-RK 5231; BRENDA BR36947
- 1-deoxy-D-xylulose-5-phosphate synthase (EC 2.2.1.7) [Escherichia coli K-12 dxs; Arabidopsis thaliana DXS; Bacillus subtilis subsp. subtilis str. 168 dxs]: pyruvate + D-glyceraldehyde 3-phosphate = 1-deoxy-D-xylulose 5-phosphate + CO2
   note: natural substrates
   ids: KEGG R05636; MetaCyc DXS-RXN; SABIO-RK 5234; BRENDA BR37092,BS260856
- 4-hydroxy-3-methylbut-2-en-1-yl diphosphate reductase (EC 1.17.7.4) [Escherichia coli K-12 ispH; Arabidopsis thaliana ISPH; Bacillus subtilis subsp. subtilis str. 168 ispH]: dimethylallyl diphosphate + 2 oxidized ferredoxin [iron-sulfur] cluster + H2O = (E)-4-hydroxy-3-methylbut-2-en-1-yl diphosphate + 2 reduced ferredoxin [iron-sulfur] cluster + 2 H+
   note: natural substrates, generic, protein
   ids: KEGG R08210; MetaCyc RXN0-884; BRENDA BR49868
- (E)-4-hydroxy-3-methylbut-2-enyl-diphosphate synthase (flavodoxin) (EC 1.17.7.3) [Escherichia coli K-12 ispG; Bacillus subtilis subsp. subtilis str. 168 ispG]: (E)-4-hydroxy-3-methylbut-2-en-1-yl diphosphate + H2O + oxidized flavodoxin = 2-C-methyl-D-erythritol 2,4-cyclodiphosphate + reduced flavodoxin
   note: natural substrates, generic
   ids: MetaCyc RXN-15878; BRENDA BR51177
- 4-(cytidine 5'-diphospho)-2-C-methyl-D-erythritol kinase (EC 2.7.1.148) [Escherichia coli K-12 ispE; Arabidopsis thaliana ISPE; Bacillus subtilis subsp. subtilis str. 168 ispE]: ATP + 4-(cytidine 5'-diphospho)-2-C-methyl-D-erythritol = ADP + 2-phospho-4-(cytidine 5'-diphospho)-2-C-methyl-D-erythritol
   note: natural substrates
   ids: KEGG R05634; MetaCyc 2.7.1.148-RXN; BRENDA BR33803
- 2-C-methyl-D-erythritol 2,4-cyclodiphosphate synthase (EC 4.6.1.12) [Escherichia coli K-12 ispF; Arabidopsis thaliana ISPF; Bacillus subtilis subsp. subtilis str. 168 ispF]: 2-phospho-4-(cytidine 5'-diphospho)-2-C-methyl-D-erythritol = 2-C-methyl-D-erythritol 2,4-cyclodiphosphate + CMP
   note: natural substrates
   ids: KEGG R05637; MetaCyc RXN0-302; SABIO-RK 5235; BRENDA BR26153
Gene names in square brackets are Swiss-Prot proteins with that EC number.

Pathway: methylerythritol phosphate pathway I (MetaCyc pathway; reactions matched in BKMS-react)